JAK–STAT signaling and core cancer pathways
Implications of STAT3 and STAT5 signaling on gene regulation and chromatin remodeling in hematopoietic cancer. Bettina Wingelhofer, et al. Leukemia. 2018;32(8):1713-1726. PMC6087715, F1

JAK–STAT signaling is interconnected with core cancer pathways. Core cancer pathways modulate or converge on the JAK–STAT pathway to control cell survival, differentiation, proliferation, and metabolism in response to extracellular stimuli. Arrows indicate either uni- or bidirectional interconnections of core cancer pathways. Dotted lines represent interactions independent of JAK–STAT signaling

Candidate Homo sapiens genes, from OCR of the figure and alias matching: CTNNB1, STAT3, PTEN
Candidate Mus musculus genes, from OCR of the figure and alias matching: Ctnnb1, Stat3, ras, Pten
